AMP biosynthesis via salvage pathway in Synechococcus sp. (strain JA-3-3Ab) (Cyanobacteria bacterium Yellowstone A-Prime)

Class: Purine metabolism

Sub-pathway: AMP from ADP
Step 1 of 1: Adenylate kinase, gene adk (CYA_1159), UniProt Q2JV96, EC 2.7.4.3
  AMP + ATP = 2 ADP [RHEA:12973]
  Location: Cytoplasm
  Function: Catalyzes the reversible transfer of the terminal phosphate group between ATP and AMP. Plays an important role in cellular energy homeostasis and in adenine nucleotide metabolism.
  Evidence for the pathway: by sequence model

Sub-pathway: AMP from adenine
Step 1 of 1: Adenine phosphoribosyltransferase, gene apt (CYA_2018), UniProt Q2JT47, EC 2.4.2.7
  AMP + diphosphate = 5-phospho-alpha-D-ribose 1-diphosphate + adenine [RHEA:16609]
  Location: Cytoplasm
  Evidence for the pathway: by sequence model
